A KEGG ortholog group

Functional classification:
KEGG Orthology (KO) > Brite Hierarchies > Protein families: signaling and cellular processes > G protein-coupled receptors
G protein-coupled receptors > Rhodopsin family > Others > Super conserved receptor expressed in brain (SREB)

Name of this ortholog: super conserved receptor expressed in brain 2
KEGG ortholog K04302
Symbol: SREB2, GPR85

Genes in model organisms:
Homo sapiens (human): GPR85
Mus musculus (house mouse): Gpr85
Rattus norvegicus (rat): Gpr85
Danio rerio (zebrafish): gpr85

References:
Hellebrand S et al. The brain-specific G-protein coupled receptor GPR85 with identical protein sequence in man and mouse maps to human chromosome 7q31. Biochim Biophys Acta 1493:269-72 (2000) doi:10.1016/S0167-4781(00)00182-2
